Organisms with evidence: Escherichia coli, Ipomoea batatas, Petroselinum crispum, Rhodotorula glutinis, Arabidopsis thaliana
Source: PlantCyc 17.0

Reaction steps (part 1 of 2):
1. L-tyrosine => 4-coumarate + ammonium (EC 4.3.1.23, 4.3.1.25)
   no enzyme is linked to this step in the database
2. 4-coumarate + dioxygen + FADH2 => trans-caffeate + H2O + FAD + H+ (EC 1.14.14.9)
   no enzyme is linked to this step in the database
3. L-tyrosine + dioxygen + FADH2 => L-dopa + H2O + FAD + H+ (EC 1.14.14.9)
   no enzyme is linked to this step in the database
4. L-dopa => trans-caffeate + ammonium (EC 4.3.1.23, 4.3.1.25)
   no enzyme is linked to this step in the database
5. trans-caffeate + coenzyme A + ATP => (E)-caffeoyl-CoA + AMP + pyrophosphate (EC 6.2.1.12)
   enzyme: caffeate-CoA ligase [Solanum lycopersicum], gene not recorded. Note: An enzyme fraction was purified from Solanum lycopersicum tissues on DEAE celllose column as a single peak. This enzyme shows high activity towards p-coumaric and caffeic acids, and no activity with cinnamic acids, it is very similar to p-coumaric CoA ligase from potato tubers. This enzyme catalyzes the formation of CoA thioesters of hydrocinnamic acids, it is one of the key enzymes in the biosynthetic routes of the chlorogenates in tomato.
   enzyme: trans-caffeate--CoA ligase [Petroselinum crispum], encoded by 4CL2; evidence: PMID 921295, 3169018, 23644174. Note: There are two 4-coumarate:CoA ligase (4CL) isoenzymes in parsley (Petroselinum crispum, enoded by the 4CL1 and 4CL2 genes. The enzymes are specific for cinnamate and its ring-substituted derivatives. Similar activity has been observed with 4-coumarate and ferulate. The enzymes activity increases greatly upon irradiation of the cells. Near full-length cDNAs corresponding to the two genes have been sequenced and their primary structures were deduced. In order to purify the enzymes, RNA isolated from elicitor-treated cells was translated in vitro, and the products were immunoprecipitated with 4CL-specific antiserum and separated by two-dimensional polyacrylamide-gel electrophoresis. The two isoenzymes, which are nearly identical in their primary structures, are indistinguishable with regard to substrate specificity. The 4CL2 gene has been cloned and expressed in Escherichia coli for multiple projects aimed at the recombinant production of flavonoids [PMID 17468269, 23644174].
   enzyme: caffeate coenzyme A ligase [Arabidopsis thaliana], encoded by 4CL1 (AT1G51680), 4CL2 (AT3G21240); evidence: PMID 10417722. Note: 4-coumarate coenzyme A ligase is encoded by a gene family of three members, 4CL1, 4CL2 and 4CL3. The 4CL1, 4CL2 and 4CL3 proteins were expressed in E. coli where they were shown to have different substrate specificities. 4CL1 has higher substrate specificity for 4-coumarate and caffeate than ferulate. 4CL2 has higher specificity for caffeate than coumarate, and ferulate is not a substrate of 4CL2. 4CL3 has higher specificity for 4-coumarate than caffeate and ferulate. All three proteins are also able to convert cinnamate, albeit with low efficiency, and none would convert sinapate.
   enzyme: trans-caffeate:CoA ligase [Petunia x hybrida], encoded by CNL; located in peroxisome; evidence: PMID 22649270, 22771854. Note: CNL (CiNnamate:CoA Ligase),also known as AAE (Acyl Activating Enzyme), is believed to perform the first committed step in a benzenoid biosynthetic route in Petunia x hybrida [PMID 22771854, 22649270]. Recombinant His-tagged CNL affinity-purified from E.coli showed activity with 4-coumarate, trans-caffeate, and trans-cinnamate in vitro. But, it had the highest affinity for and highest catalytic activity with trans-cinnamate suggesting that this is the preferred endogenous substrate for this enzyme. CNL/AAE did not show any activity with ferulic acid, benzoic acid, or short, medium, or long-chain fatty acids. Its cinnamate:CoA ligase activity was further supported through experiments performed using a chemically refolded recombinant preparation of CNL derived from a cDNA that gives rise to a shorter protein. Several additional types of evidence support the identity of CNL/AAE as a trans-cinnamate:CoA ligase. First, changes in AAE transcripts levels seem to match those observed for other enzymes participating in the floral volatile benzenoid/phenylpropanoid biosynthetic pathway and CNL/AAE transcripts are similarly expressed at a notably higher level in petal limb tissue. Second, RNAi-based analyses reveal that knocking down CNL/AAE transcript levels compromise the ability of the plants to produce benzenoid compounds downstream of benzoyl-CoA such as phenylethylbenzoate and benzylbenzoate. Finally, CNL/AAE localizes to the peroxisome consistent with the localization of another enzyme in this pathway [PMID 22649270, 22771854, 19659733].
   follows step 2
6. S-adenosyl-L-methionine + (E)-caffeoyl-CoA => H+ + feruloyl-CoA + S-adenosyl-L-homocysteine (EC 2.1.1.104)
   enzyme: caffeoyl-CoA 3-O-methyltransferase [Mesembryanthemum crystallinum], encoded by G-27147; activated by Zn2+, Ca2+, Co2+, Mg2+; inhibited by Cu2+; evidence: PMID 12941960, 18342334. Note: The cDNA encoding for a cation (Mg2+) dependent phenylpropanoid and flavonoid O-methyltransferase (PFOMT) was identified by screening a cDNA library generated from irradiated leaves of Mesembryanthemum crystallinum using the caffeoyl-CoA OMT (CCoAOMT) from Stellaria longipes as probe. The gene was recombinant expressed in E. coli, partially purified and catalytic properties of the enzyme determined. Both partially purified native PFOMT and partially purified heterologous PFOMT were functional characterized and confirmed the promiscuous nature of the enzyme(s) with regard to substrate specificity which distinguishes PFOMT from the other members of the more substrate specific class I OMT's. It could be demonstrated that the recombinant PFOMT catalyzed single as well as dual O-methylation(s) with alternating regio-specificity in dependence on the substrates. However, PFOMT catalyzed O-methylation was restricted to the meta-position of aromatic vicinal dihydroxy groups. PFOMT catalyzed the single O-methylation of the flavonoid quercetin to yield isorhamnetin as well as the phenylpropanoids trans-caffeate, 1-O-caffeoyl-β-D-glucose and caffeoyl-CoA to form ferulate, 1-O-feruloyl-β-D-glucose and feruloyl-CoA, respectively. Especially the O-methylation of 1-O-caffeoyl-β-D-glucose is very unique and had not yet been reported. Furthermore, PFOMT catalyzed dual sequential O-methylations of the flavonoids quercetagetin, myricetin and gossypetin generating quercetagetin 3',6-dimethyl ether, syringetin and gossypetin 3',8-dimethyl ether via corresponding monomethylated intermediates which is also a unique feature of the PFOMT compared to other class I OMT's. The PFOMT has been suggested to form a subclade within the class I OMT's based on its broad substrate acceptance and phylogenetic analysis. Using site-directed mutagenesis, in silico docking experiments and crystalized PFOMT the reason behind the broad substrate range catalyzed by the dimeric PFOMT was found to lay in the structure of the N-terminus and a variable loop near the C-terminus. Only small changes in these two regions transformed the broad substrate specificity of the PFOMT into the narrow substrate specificity of a CCoAOMT.
   enzyme: caffeoyl-CoA O-methyltransferase [Oryza sativa], encoded by ROMT-15; evidence: PMID 16412485, 17943312. Note: The ROMT-15 gene was one of 19 genes an O-methyltransferase (OMT) domain found in the rice genome. It was one of only two class I OMTs, which resemble EC 2.1.1.104, caffeoyl-CoA O-methyltransferase. Real-time PCR showed that the gene was expressed in stem and roots more than in other tissues. The gene was later cloned with as a glutathione S-transferase (GST) tag and expressed in Escherichia coli, and the recombinant protein was purified. Assays with potential substrates showed that the enzyme was active with both trans-caffeoyl-CoA and flavonoids. had the highest activity with 7,8-dihydroxyflavone, followed by myricetin, trans-caffeoyl-CoA, luteolin, tricetin, and 5-hydroxyferulate. The enzyme could not utilize the flavanones (2S)-naringenin, (+)-taxifolin and (2S)-eriodictyol, the flavone apigenin, and the flavonol kaempferol, suggesting that 2,3-double bond and hydroxyl groups at positions 3' and 4' are both required for catalytic activity. When acting on most flavonoids, the enzyme catalyzed a 3'-hydroxylation. However, after acting on tricetin and on myricetin, forming selgin and laricitrin, respectively, the enzyme catalyzed the 5'-hydroxylation of the prduct, forming tricin and syringetin, respectively. This activity is known as EC 2.1.1.175, tricin synthase. Unlike the wheat enzyme EC 2.1.1.169, tricetin 3′,4′,5′-O-trimethyltransferase, the enzyme did not catalyze a third hydroxylation reaction on tricin. The activity of the enzyme is metal-dependent, and Mg2+ is the best cation for catalytic activity, followed by Co2+ and Mn2+.
   enzyme: caffeoyl-CoA O-methyltransferase [Arabidopsis thaliana], encoded by CCoAOMT1 (AT4G34050). Note: Arabidopsis plants accumulate scopoletin, predominantly in roots. The caffeoyl-CoA O-methyltransferase, CCoAOMT1 (At4G34050), is involved in producing the precursor feruloyl-CoA. The amount of scopoletin in CCoAOMT1 mutant plant roots was only 30% of the level in wild-type roots. In an in vitro assay of the recombinant CCoAOMT1, caffeoyl-CoA was shown a good substrate. In contrast, the enzyme activity with caffeic acid was only 5% of the activity with caffeoyl-CoA.
   enzyme: Caffeoyl-CoA O-methyltransferase [Medicago sativa], encoded by CAMT_MEDSA; evidence: PMID 11158530. Note: Transgenic alfalfa plants harboring caffeoyl coenzyme A O-methyltransferase (CCoAOMT) cDNA sequences under control of the bean phenylalanine ammonia-lyase PAL2 promoter were generated and characterized. Strong downregulation of CCoAOMT led to reduced lignin levels, a reduction in G units without reduction in S units, and increases in beta-5 linked dimers of G units. Accumulation of soluble caffeic acid beta-d-glucoside were also determined in CCoAOMT downregulated plants. The results suggest that CCoAOMT does not significantly contribute to the 3-O-methylation step in S lignin biosynthesis in alfalfa.
   enzyme: caffeoyl-CoA 3-O methyltransferase [Coffea canephora], encoded by CCoAOMT1. Note: A cDNA clone was isolated from tissues of C. caenophora. The cDNA was recombinantly expresed in E.coli and the protein was purified by GST tag chromatography. The recombinant protein was shown to be a Caffeoyl-CoA 3-O methyltransferase. The transcript levels peak at the green and yellow stages and falling at the red stage and is expressed in all the tissues examined.
   enzyme: caffeoyl-CoA-O-methyltransferase [Capsicum chinense], encoded by CCoAOMT. Note: A cDNA clone was isolated from habanero Capsicum chinense placenta. Transcript accumulation of CCoAOMT was seen in the placental tissue at three different fruit maturity stages. The molecular weight of the protein was determined at 39.6 kDa and it was shown to catalyze the conversion of (E)-caffeoyl-CoA to feruloyl-CoA.
   enzyme: caffeoyl-CoA O-methyltransferase [Arabidopsis thaliana], encoded by AT1G67990; evidence: PMID 19077165. Note: At1G67990 was expressed in E. coli, purified and analyzed for enzyme activity. The recombinant enzyme was found to catalyze the methylation of caffeoyl-CoA, trihydroxyferuloyl spermidine and tricaffeoyl spermidine. Mono- and di-methylated intermediates were identified, in addition to the tri-methylated products. It is noteworthy that although in vitro enzyme assays detected At1G67990 activity with tricaffeoyl spermidine, there may be other unknown methyltransferases involved in the O-methylation of tricaffeoyl spermidine in vivo. This was indicated in At1G67990 RNAi silenced mutants, where trihydroxyferuloyl spermidine was increasingly accumulated, but no accumulation of tricaffeoyl spermidine was found.
   enzyme: caffeoyl-CoA O-methyltransferase [Arabidopsis thaliana], encoded by AT4G26220; evidence: PMID 23416302, 23644174. Note: The CCoAOMT7 (AT4G26220) gene of Arabidopsis thaliana col belongs to a group of Mg2+-dependent low molecular weight (23–27 kDa) methyltransferases with a preference for caffeoyl coenzyme A esters known as CCoAOMTs. The gene was cloned and functionally expressed in Escherichia coli, and the recombinant protein was purified to homogeneity. The purified protein was able to methylate trans-caffeoyl-CoA as expected, but was much more active with luteolin (3-fold) and quercetin (2-fold). The enzyme was also active with the flavanone (2S)-eriodictyol (at half the activity with trans-caffeoyl-CoA). Rather unusally, the enzyme could methylate this substrate at either the 3' or 4' positions,forming homoeriodictyol and (2S)-hesperetin, respectively. The was used as part of an engineered pathway for the production of scopoletin. The recombinant E. coli strain was able to produce 6.6 mg/L scopoletin in 60 h when 1 mM trans-caffeate was fed, indicating that the enzyme is functional in vivo and can utilize the Escherichia coli endogenous S-adenosyl-L-methionine as the methyl donor.
   enzyme: Caffeoyl coenzyme A O-methyltransferase [Linum usitatissimum], encoded by Lus10019841.g. Note: Caffeoyl coenzyme A O-methyltransferase (CCoAOMT, EC 2.1.1.104) down-regulated-flax (Linum usitatissimum) plants were generated using an antisense strategy and functionally characterized. Chemical analyses (acetyl bromide and thioacidolysis) revealed that the lignin quantity was reduced and that the Syringyl/Guaïacyl (S/G) lignin monomer ratio was modified in the non-condensed lignin fraction of two independent down-regulated lines. In addition UV microspectroscopy also indicated that CCoAOMT down-regulation induced changes in xylem cell-wall structure and the lignin fractions. Recombinant flax CCoAOMT protein was produced and its affinity for different potential substrates evaluated. Results indicated that the preferred substrate was caffeoyl coenzyme A, followed by 5-hydroxyconiferaldehyde suggesting that flax CCoAOMT possesses a small, but probably significant 5' methylating activity, in addition to a more usual 3' methylating activity [PMID 19004632].
7. feruloyl-CoA + 2-oxoglutarate + dioxygen => trans-6-hydroxyferuloyl-CoA + succinate + CO2 (EC 1.14.11.61)
   enzyme: feruloyl-CoA 6'-hydroxylase [Arabidopsis thaliana], encoded by AT3G13610
   enzyme: feruloyl-coA 6'-hydroxylase [Ruta graveolens], encoded by JF799117; inhibited by psoralen (competitive); evidence: PMID 22168819, 18547395. Note: The JF799117 gene from Ruta graveolens encodes a bifunctional 2-oxoglutarate-dependent dioxygenase. The gene was identified based on its similarity to the At3G13610 gene of Arabidopsis thaliana col, which encodes an enzyme that catalyzes the hydroxylation of 6'-hydroxyferuloyl-CoA to 6'-hydroxyferuloyl-CoA. The gene was cloned and expressed in E. coli with a His tag, and the recombinant protein was purified to homogeneity. The purified enzyme catalyzed the hydroxylation of 4-coumaroyl-CoA and 6'-hydroxyferuloyl-CoA, producing 2,4-dihydroxycinnamate and 6'-hydroxyferuloyl-CoA, respectively. These two products undergo spontaneous lactonization, leading to formation of umbelliferone and scopoletin, respectively. The gene was also transiently expressed in Nicotiana benthamiana, and analysis of recombinant plants showed high levels of umbelliferone and scopoletin, both of which were absent in control plants.
   enzyme: 4-feruloyl 2'-hydroxylase [Ipomoea batatas], encoded by C2'H (IbF6H2-1-1); evidence: PMID 22169019. Note: Ipomoea batatas (sweet potato) accumulates the coumarins umbelliferone and scopoletin after biotic and abiotic stresses. The C2'H gene encodes a bifunctional 2-oxoglutarate-dependent dioxygenase that catalyzes the ortho-hydroxylation of both feruloyl-CoA (an intermediate for the biosynthesis of scopoletin) and 4-coumaroyl-CoA (an intermediate for the biosynthesis of umbelliferone). A cDNA encoding the enzyme, named lb2-1-1 was isolated by PCR based on its similarity to the F6'H1 gene of Arabidopsis thaliana col. The cDNA was cloned with a His tag and expressed in Escherichia coli, and the recombinant protein was purified to homogeneity and characterized. The gene showed strong expression signals in underground stems and stems, but only slight expression in tuber tissues. The organism possesses a second gene that encodes a similar enzyme that is specific for feruloyl-CoA.

The pathway described above is: coumarins biosynthesis (engineered) (part 1 of 2)

Identifier: PWY-7398
Pathway class: Coumarins Biosynthesis
Expected taxonomic range: Fungi; Viridiplantae; Bacteria
References: PMID 23644174, 25927349, 21320631, 17204442, 22168819, 22475509, 18547395

Summary:
General Background Coumarins are a major group of plant natural products derived from the phenylpropanoid pathway. At least 1000 natural occurring coumarins, among them about 300 simple coumarins, have been found in many families of higher plants. Coumarins and their derivatives are used in many therapeutic applications including anti-bacterial agents, anti-inflammation, central nervous system stimulants, and anti-coagulants. Synthetic derivatives of 4-hydroxycoumarin such as warfarin, phenprocoumon, and acenocoumarol are among the most widely prescribed anticoagulant pharmaceuticals for the prevention and treatment of thrombosis and embolism. In addition, coumarins may have therapeutic roles in the treatment of cancers and AIDS [PMID 15579072, 17497014, 16570501, 18991629]. About This Pathway This pathway provides the de novo biosynthesis in Escherichia coli of the simple coumarins scopoletin, umbelliferone, and esculetin by connecting the coumarin formation reactions with the bacterial primary metabolism. In plants coumarins are derived from L-phenylalanine (see phenylpropanoid biosynthesis, initial reactions). In that pathway, 4-coumarate is formed from L-phenylalanine in two steps, catalyzed by EC 4.3.1.25, phenylalanine/tyrosine ammonia-lyase and EC 1.14.13.11, trans-cinnamate 4-monooxygenase, which is a cytochorme P-450 hydroxylase. Since the functional expression of plant P-450 enzymes is always difficult in bacterial systems due to their requirement for anchorage on endoplasmic reticulum and redox partners, this engineered pathway (described in [PMID 21320631]) starts with the enzyme EC 4.3.1.23, tyrosine ammonia-lyase, which converts L-tyrosine to 4-coumarate in a single step. The enzyme that was selected for this pathway is from the red yeast Rhodotorula glutinis, since it has a high activity with L-tyrosine [PMID 17204442]. The addition of the plant enzymes EC 6.2.1.12, 4-coumarate—CoA ligase and 4-coumaroyl 2'-hydroxylase enable the synthesis of umbelliferone [PMID 22168819]. The synthesis of scopoletin and esculetin involves a second challenge regarding the formation of the intermediate trans-caffeoyl-CoA. In plants, trans-caffeoyl-CoA is produced from 4-coumarate by two enzymes, one of which, EC 1.14.13.36, 5-O-(4-coumaroyl)-D-quinate 3′-monooxygenase, is another P-450 enzyme (see phenylpropanoid biosynthesis). To bypass that enzyme, this pathway utilizes the bacterial enzyme EC 1.14.14.9, 4-hydroxyphenylacetate 3-monooxygenase (encoded in Escherichia coli W by the hpaB gene) that can catalyze the hydroxylation of 4-coumarate to trans-caffeate [PMID 22475509], which is converted to trans-caffeoyl-CoA by the plant enzyme EC 6.2.1.12, 4-coumarate—CoA ligase. Once trans-caffeoyl-CoA is formed, esculetin can be produced by including the plant enzyme feruloyl-CoA 6'-hydroxylase [PMID 25927349], and scopoletin is produced by adding the plant enzyme EC 2.1.1.104, caffeoyl-CoA O-methyltransferase [PMID 18547395]. It should be notes that the final conversion in each case involves a trans-cis isomerization followed by a subsequent lactonization to close the side chain. The exact mechanism is unknown, and while no enzyme has been identified, the reaction is likely to proceed spontaneously.
